Equation: [(1->2)-beta-D-glucosyl](n) + phosphate = [(1->2)-beta-D-glucosyl](n-1) + alpha-D-glucose 1-phosphate
Left side:
- [(1->2)-beta-D-glucosyl](n): POLYMER:11881; formula H2O(C6H10O5)n, charge (0)(0)n; polymer of CHEBI:27517
- phosphate [hydrogenphosphate]: CHEBI:43474; formula HO4P, charge -2; SMILES O=P([O-])([O-])O
Right side:
- [(1->2)-beta-D-glucosyl](n-1): POLYMER:11882; formula H2O(C6H10O5)n-1, charge (0)(0)n-1; polymer of CHEBI:27517
- alpha-D-glucose 1-phosphate [α-D-glucose 1-phosphate(2−)]: CHEBI:58601; formula C6H11O9P, charge -2; SMILES O=P([O-])([O-])O[C@H]1O[C@H](CO)[C@@H](O)[C@H](O)[C@H]1O
Status: approved, chemically balanced.

Enzymes curated in Swiss-Prot (1 proteins, 1 organisms):
- Listeria innocua serovar 6a (strain ATCC BAA-680 / CLIP 11262): lin1839 (Q92AT0; experimental; PMID:24647662)

Literature: PMID:24647662

Enzyme classification: EC 2.4.1.333, 1,2-beta-oligoglucan phosphorylase
Cross-references: MetaCyc RXN-15696
Rhea entry RHEA:47684.
